One subsystem of iECIAI39_1322, a genome-scale metabolic model of Escherichia coli IAI39: 4 reactions and 1 gene.

1. E. coli biomass objective function (iJO1366) - WT - with 53.95 GAM estimate
   0.000223 10-Formyltetrahydrofolate [cytosol] + 0.000223 2-Demethylmenaquinol 8 [cytosol] + 2.5e-05 [2Fe-2S] iron-sulfur cluster [cytosol] + 0.000248 [4Fe-4S] iron-sulfur cluster [cytosol] + 0.000223 5-Methyltetrahydrofolate [cytosol] + 0.000279 Acetyl-CoA [cytosol] + 0.000223 Adenosylcobalamin [cytosol] + 0.499149 L-Alanine [cytosol] + 0.000223 S-Adenosyl-L-methionine [cytosol] + 0.28742 L-Arginine [cytosol] + 0.234232 L-Asparagine [cytosol] + 0.234232 L-Aspartate [cytosol] + 54.12 ATP [cytosol] + 0.000116 Bis-molybdopterin guanine dinucleotide [cytosol] + 2e-06 Biotin [cytosol] + 0.004952 Calcium [cytosol] + 0.000223 Chorismate [cytosol] + 0.004952 Chloride [cytosol] + 0.002944 Cardiolipin (tetrahexadecanoyl, n-C16:0) [periplasm] + 0.00229 Cardiolipin (tetrahexadec-9-enoyl, n-C16:1) [periplasm] + 0.00118 Cardiolipin (tetraoctadec-11-enoyl, n-C18:1) [periplasm] + 0.000168 CoA [cytosol] + 2.4e-05 Co2+ [cytosol] + 0.008151 Core oligosaccharide lipid A [extracellular space] + 0.129799 CTP [cytosol] + 0.000674 Copper [cytosol] + 0.088988 L-Cysteine [cytosol] + 0.024805 DATP [cytosol] + 0.025612 DCTP [cytosol] + 0.025612 DGTP [cytosol] + 0.024805 DTTP [cytosol] + 0.000223 Enterochelin [cytosol] + 0.000223 FAD [cytosol] + 0.006388 Fe2+ [cytosol] + 0.007428 Iron (Fe3+) [cytosol] + 0.255712 L-Glutamine [cytosol] + 0.255712 L-Glutamate [cytosol] + 0.595297 Glycine [cytosol] + 0.154187 Glycogen [cytosol] + 0.000223 Reduced glutathione [cytosol] + 0.209121 GTP [cytosol] + 48.7529 H2O [cytosol] + 0.000223 Heme O [cytosol] + 0.092056 L-Histidine [cytosol] + 0.282306 L-Isoleucine [cytosol] + 0.18569 Potassium [cytosol] + 0.437778 L-Leucine [cytosol] + 3e-06 Lipoate (protein bound) [cytosol] + 0.333448 L-Lysine [cytosol] + 3.1e-05 Malonyl CoA [cytosol] + 0.149336 L-Methionine [cytosol] + 0.008253 Magnesium [cytosol] + 0.000223 5,10-Methylenetetrahydrofolate [cytosol] + 0.000658 Manganese [cytosol] + 7e-06 Molybdate [cytosol] + 7e-06 Molybdopterin cytosine dinucleotide [cytosol] + 7e-06 Molybdopterin guanine dinucleotide [cytosol] + 0.000223 Menaquinol 8 [cytosol] + 0.001345 Two linked disacharide tripeptide murein units (uncrosslinked, middle of chain) [periplasm] + 0.000605 Two disacharide linked murein units, tripeptide crosslinked tetrapeptide (A2pm->D-ala) (middle of chain) [periplasm] + 0.005381 Two linked disacharide tetrapeptide murein units (uncrosslinked, middle of chain) [periplasm] + 0.005448 Two disacharide linked murein units, tetrapeptide corsslinked tetrapeptide (A2pm->D-ala) (middle of chain) [periplasm] + 0.000673 Three disacharide linked murein units (tetrapeptide crosslinked tetrapeptide (A2pm->D-ala) & tetrapeptide corsslinked tetrapeptide (A2pm->D-ala)) (middle of chain) [periplasm] + 0.001787 NAD+ [cytosol] + 4.5e-05 NADH [cytosol] + 0.000112 NADP+ [cytosol] + 0.000335 NADPH [cytosol] + 0.012379 Ammonium [cytosol] + 0.000307 Nickel [cytosol] + 0.012366 Phosphatidylethanolamine (dihexadecanoyl, n-C16:0) [cytosol] + 0.031798 Phosphatidylethanolamine (dihexadecanoyl, n-C16:0) [periplasm] + 0.009618 Phosphatidylethanolamine (dihexadec-9enoyl, n-C16:1) [cytosol] + 0.024732 Phosphatidylethanolamine (dihexadec-9enoyl, n-C16:1) [periplasm] + 0.004957 Phosphatidylethanolamine (dioctadec-11-enoyl, n-C18:1) [cytosol] + 0.012747 Phosphatidylethanolamine (dioctadec-11-enoyl, n-C18:1) [periplasm] + 0.005707 Phosphatidylglycerol (dihexadecanoyl, n-C16:0) [cytosol] + 0.004892 Phosphatidylglycerol (dihexadecanoyl, n-C16:0) [periplasm] + 0.004439 Phosphatidylglycerol (dihexadec-9-enoyl, n-C16:1) [cytosol] + 0.003805 Phosphatidylglycerol (dihexadec-9-enoyl, n-C16:1) [periplasm] + 0.002288 Phosphatidylglycerol (dioctadec-11-enoyl, n-C18:1) [cytosol] + 0.001961 Phosphatidylglycerol (dioctadec-11-enoyl, n-C18:1) [periplasm] + 0.180021 L-Phenylalanine [cytosol] + 0.000223 Protoheme [cytosol] + 0.214798 L-Proline [cytosol] + 0.03327 Putrescine [cytosol] + 0.000223 Pyridoxal 5'-phosphate [cytosol] + 0.000223 Ubiquinol-8 [cytosol] + 0.000223 Riboflavin [cytosol] + 0.209684 L-Serine [cytosol] + 0.000223 Siroheme [cytosol] + 0.004126 Sulfate [cytosol] + 0.006744 Spermidine [cytosol] + 9.8e-05 Succinyl-CoA [cytosol] + 0.000223 5,6,7,8-Tetrahydrofolate [cytosol] + 0.000223 Thiamine diphosphate [cytosol] + 0.246506 L-Threonine [cytosol] + 0.055234 L-Tryptophan [cytosol] + 0.133993 L-Tyrosine [cytosol] + 5.5e-05 Undecaprenyl diphosphate [cytosol] + 0.140101 UTP [cytosol] + 0.411184 L-Valine [cytosol] + 0.000324 Zinc [cytosol] → 53.95 ADP [cytosol] + 53.95 H+ [cytosol] + 53.9459 Phosphate [cytosol] + 0.749831 Diphosphate [cytosol]
   MetaNetX MNXR142680

2. E. coli biomass objective function (iJO1366) - core - with 53.95 GAM estimate
   0.000223 10-Formyltetrahydrofolate [cytosol] + 2.6e-05 [2Fe-2S] iron-sulfur cluster [cytosol] + 0.000223 2-Octaprenyl-6-hydroxyphenol [cytosol] + 0.00026 [4Fe-4S] iron-sulfur cluster [cytosol] + 0.513689 L-Alanine [cytosol] + 0.000223 S-Adenosyl-L-methionine [cytosol] + 0.295792 L-Arginine [cytosol] + 0.241055 L-Asparagine [cytosol] + 0.241055 L-Aspartate [cytosol] + 54.1248 ATP [cytosol] + 0.000122 Bis-molybdopterin guanine dinucleotide [cytosol] + 2e-06 Biotin [cytosol] + 0.005205 Calcium [cytosol] + 0.005205 Chloride [cytosol] + 0.000576 CoA [cytosol] + 2.5e-05 Co2+ [cytosol] + 0.133508 CTP [cytosol] + 0.000709 Copper [cytosol] + 0.09158 L-Cysteine [cytosol] + 0.026166 DATP [cytosol] + 0.027017 DCTP [cytosol] + 0.027017 DGTP [cytosol] + 0.026166 DTTP [cytosol] + 0.000223 FAD [cytosol] + 0.006715 Fe2+ [cytosol] + 0.007808 Iron (Fe3+) [cytosol] + 0.26316 L-Glutamine [cytosol] + 0.26316 L-Glutamate [cytosol] + 0.612638 Glycine [cytosol] + 0.215096 GTP [cytosol] + 48.6015 H2O [cytosol] + 0.094738 L-Histidine [cytosol] + 0.290529 L-Isoleucine [cytosol] + 0.195193 Potassium [cytosol] + 0.019456 KDO(2)-lipid IV(A) [extracellular space] + 0.450531 L-Leucine [cytosol] + 0.343161 L-Lysine [cytosol] + 0.153686 L-Methionine [cytosol] + 0.008675 Magnesium [cytosol] + 0.000223 5,10-Methylenetetrahydrofolate [cytosol] + 0.000691 Manganese [cytosol] + 7e-06 Molybdate [cytosol] + 0.013894 Two disacharide linked murein units, pentapeptide crosslinked tetrapeptide (A2pm->D-ala) (middle of chain) [periplasm] + 0.001831 NAD+ [cytosol] + 0.000447 NADP+ [cytosol] + 0.013013 Ammonium [cytosol] + 0.000323 Nickel [cytosol] + 0.017868 Phosphatidylethanolamine (dihexadecanoyl, n-C16:0) [cytosol] + 0.045946 Phosphatidylethanolamine (dihexadecanoyl, n-C16:0) [periplasm] + 0.054154 Phosphatidylethanolamine (dihexadec-9enoyl, n-C16:1) [cytosol] + 0.02106 Phosphatidylethanolamine (dihexadec-9enoyl, n-C16:1) [periplasm] + 0.185265 L-Phenylalanine [cytosol] + 0.000223 Protoheme [cytosol] + 0.221055 L-Proline [cytosol] + 0.000223 Pyridoxal 5'-phosphate [cytosol] + 0.000223 Riboflavin [cytosol] + 0.215792 L-Serine [cytosol] + 0.000223 Siroheme [cytosol] + 0.004338 Sulfate [cytosol] + 0.000223 5,6,7,8-Tetrahydrofolate [cytosol] + 0.000223 Thiamine diphosphate [cytosol] + 0.253687 L-Threonine [cytosol] + 0.056843 L-Tryptophan [cytosol] + 0.137896 L-Tyrosine [cytosol] + 5.5e-05 Undecaprenyl diphosphate [cytosol] + 0.144104 UTP [cytosol] + 0.423162 L-Valine [cytosol] + 0.000341 Zinc [cytosol] → 53.95 ADP [cytosol] + 53.95 H+ [cytosol] + 53.9457 Phosphate [cytosol] + 0.773903 Diphosphate [cytosol]
   MetaNetX MNXR142681

3. ATP maintenance requirement, EC 3.6.1.5, 3.6.3.34, 3.6.3.20, 3.6.3.53, 3.6.3.8, 3.6.3.32, 3.6.4.12, 3.6.3.48, 3.6.3.40, 3.6.3.9, 3.6.3.23, 3.6.3.22, 3.6.3.54, 3.6.3.1, 3.6.1.8, 3.6.3.29, 3.6.3.17, 3.6.3.50, 3.6.3.39, 3.6.3.19, 3.6.3.4, 3.6.3.35, 3.6.3.16, 3.6.4.4, 3.6.3.37, 3.6.4.8, 3.6.3.31, 3.6.3.6, 3.6.4.5, 3.6.3.52, 3.6.3.2, 3.6.3.14, 3.6.3.51, 3.6.3.25, 3.6.3.38, 3.6.3.33, 3.6.3.43, 3.6.4.10, 3.6.4.13, 3.6.3.3, 3.6.3.10, 3.6.3.24, 3.6.3.44, 3.6.3.15, 3.6.3.5, 3.6.1.3, 3.6.1.15, 3.6.4.2, 3.6.4.3, 3.6.3.42, 3.6.3.11, 3.6.3.28, 3.6.3.30, 3.6.4.1, 3.6.4.11, 3.6.3.47, 3.6.4.6, 3.6.3.36, 3.6.3.21, 3.6.3.12, 3.6.3.18, 3.6.3.26, 3.6.3.27, 3.6.3.7, 3.6.4.9, 3.6.4.7, 3.6.3.46, 3.6.3.41, 3.6.3.49
   ATP + H2O → ADP + H+ + Phosphate  (cytosol)
   Rhea 13066, 13065; KEGG R00086; MetaNetX MNXR96131

4. Nucleoside-triphosphatase (ATP), EC 3.6.1.5, 3.6.3.34, 3.6.3.20, 3.6.3.53, 3.6.3.8, 3.6.3.32, 3.6.4.12, 3.6.3.48, 3.6.3.40, 3.6.3.9, 3.6.3.23, 3.6.3.22, 3.6.3.54, 3.6.3.1, 3.6.1.8, 3.6.3.29, 3.6.3.17, 3.6.3.50, 3.6.3.39, 3.6.3.19, 3.6.3.4, 3.6.3.35, 3.6.3.16, 3.6.4.4, 3.6.3.37, 3.6.4.8, 3.6.3.31, 3.6.3.6, 3.6.4.5, 3.6.3.52, 3.6.3.2, 3.6.3.14, 3.6.3.51, 3.6.3.25, 3.6.3.38, 3.6.3.33, 3.6.3.43, 3.6.4.10, 3.6.4.13, 3.6.3.3, 3.6.3.10, 3.6.3.24, 3.6.3.44, 3.6.3.15, 3.6.3.5, 3.6.1.3, 3.6.1.15, 3.6.4.2, 3.6.4.3, 3.6.3.42, 3.6.3.11, 3.6.3.28, 3.6.3.30, 3.6.4.1, 3.6.4.11, 3.6.3.47, 3.6.4.6, 3.6.3.36, 3.6.3.21, 3.6.3.12, 3.6.3.18, 3.6.3.26, 3.6.3.27, 3.6.3.7, 3.6.4.9, 3.6.4.7, 3.6.3.46, 3.6.3.41, 3.6.3.49
   ATP + H2O → ADP + H+ + Phosphate  (cytosol)
   Genes: rsgA [ECIAI39_4626]
   Rhea 13066, 13065; KEGG R00086; MetaNetX MNXR96131

Subsystem: Biomass and maintenance functions